CANX: innate immunity interactions
Curated in InnateDB. Organism: Homo sapiens.

- ADRB2 physically associates with CANX (physical association). affinity chromatography technology, epithelial cell, embryonic kidney cell line, PMID 23798571
- FCER1A physically associates with CANX (physical association). anti bait coimmunoprecipitation, epithelial cell, cervical cancer cell line, PMID 11067926
- RNF2 (RING1B) physically associates with CANX (physical association). anti bait coimmunoprecipitation, epithelial cell, prostate gland, PMID 24457600